Glycolysis in Brevibacillus brevis (strain 47 / JCM 6285 / NBRC 100599)

Class: Carbohydrate degradation

Sub-pathway: D-glyceraldehyde 3-phosphate and glycerone phosphate from D-glucose
Step 3 of 4: ATP-dependent 6-phosphofructokinase, gene pfkA (BBR47_13830), UniProt C0Z7W7, EC 2.7.1.11
  beta-D-fructose 6-phosphate + ATP = beta-D-fructose 1,6-bisphosphate + ADP + H(+) [RHEA:16109]
  Cofactors: Mg(2+)
  Regulation: Allosterically activated by ADP and other diphosphonucleosides, and allosterically inhibited by phosphoenolpyruvate.
  Location: Cytoplasm
  Function: Catalyzes the phosphorylation of D-fructose 6-phosphate to fructose 1,6-bisphosphate by ATP, the first committing step of glycolysis.
  Evidence for the pathway: by sequence model

Sub-pathway: pyruvate from D-glyceraldehyde 3-phosphate
Step 2 of 5: Phosphoglycerate kinase, gene pgk (BBR47_52380), UniProt C0Z6L6, EC 2.7.2.3
  (2R)-3-phosphoglycerate + ATP = (2R)-3-phospho-glyceroyl phosphate + ADP [RHEA:14801]
  Location: Cytoplasm
  Evidence for the pathway: by sequence model
Step 4 of 5: Enolase, gene eno (BBR47_52350), UniProt C0Z6L3, EC 4.2.1.11
  (2R)-2-phosphoglycerate = phosphoenolpyruvate + H2O [RHEA:10164]
  Cofactors: Mg(2+)
  Location: Cytoplasm. Secreted. Cell surface
  Function: Catalyzes the reversible conversion of 2-phosphoglycerate (2-PG) into phosphoenolpyruvate (PEP). It is essential for the degradation of carbohydrates via glycolysis.
  Evidence for the pathway: by sequence model
